L-threitol degradation

Organisms with evidence: Mycolicibacterium smegmatis, Pectobacterium atrosepticum SCRI1043, Brucella abortus, Rhizobium rhizogenes K84
Source: MetaCyc
The source copy stores no step order; order and directions below are inferred from shared metabolites.

Reactions in order:
1. L-threitol + NAD+ <=> L-erythrulose + NADH + H+ (EC 1.1.1.M29; RXN-17764)
   enzyme: L-threitol dehydrogenase [Mycobacterium smegmatis], encoded by eltD (MSMEG_3265)
2. L-erythrulose + ATP => L-erythrulose 1-phosphate + ADP + H+ (EC 2.7.1.209; RXN-17765)
   enzyme: L-erythrulose kinase [Pectobacterium atrosepticum SCRI1043], encoded by lerK (ECA0866)
   enzyme: L-erythrulose 1-kinase [Mycobacterium smegmatis], encoded by lerK (MSMEG_6788); cofactors: Mg2+
3. L-erythrulose 1-phosphate <=> D-erythrulose 4-phosphate (EC 5.3.1.33; RXN-17772)
   enzyme: L-erythrulose 1-phosphate isomerase [Brucella abortus], encoded by eryH (BAB2_0367)
   enzyme: L-erythrulose-1-phosphate isomerase [Pectobacterium atrosepticum SCRI1043], encoded by lerI (ECA0867)
   enzyme: L-erythrulose-1-phosphate isomerase [Agrobacterium radiobacter], encoded by lerI (Arad_7454)
   enzyme: L-erythrulose 1-phosphate isomerase [Mycobacterium smegmatis], encoded by lerI (MSMEG_6785)
4. D-erythrulose 4-phosphate <=> D-erythrose 4-phosphate (EC 5.3.1.34; RXN-17762)
   enzyme: D-erythrulose-4-phosphate isomerase [Agrobacterium radiobacter], encoded by derI (Arad_7453)
   enzyme: D-erythrulose-4-phosphate isomerase 1 [Mycobacterium smegmatis], encoded by derI1 (MSMEG_3272)
   enzyme: D-erythrulose 4-phosphate isomerase [Brucella abortus], encoded by eryI (BAB2_0366)
   enzyme: D-erythrulose-4-phosphate isomerase [Pectobacterium atrosepticum SCRI1043], encoded by derI (ECA0863)

Genes (7): eltD, lerK, eryH, lerI, derI, derI1, eryI

Identifier: PWY-7787
Pathway class: Alditol Degradation
Linked pathways: D-erythrose 4-phosphate -> pentose phosphate pathway (non-oxidative branch) I
Expected taxonomic range: Bacteria
